# uncharacterized protein
KEGG ortholog K09791

Functional classification:
KEGG Orthology (KO) > Not Included in Pathway or Brite > Poorly characterized > Function unknown

Genes in model organisms:
Escherichia coli K-12 MG1655: ycaR
Mycobacterium tuberculosis H37Rv: Rv1684
Pseudomonas aeruginosa PAO1: PA2980

Cross-references:
COG: COG2835
